Network: Shigella OspF to TLR2/4-MAPK signaling pathway
KEGG network element N01283, Homo sapiens
Type: Pathogen

[Definition]
OspF -| (ERK,p38)

[Steps]
(1) OspF (ospF) inhibits (ERK,p38) (((MAPK1, MAPK3), (MAPK14, MAPK11, MAPK13, MAPK12))).

[Perturbants]
- K13450 (OspF)  ospF; phosphothreonine lyase

[Genes]
- MAPK1; mitogen-activated protein kinase 1 (GeneID 5594)
- MAPK3; mitogen-activated protein kinase 3 (GeneID 5595)
- MAPK14; mitogen-activated protein kinase 14 (GeneID 1432)
- MAPK11; mitogen-activated protein kinase 11 (GeneID 5600)
- MAPK13; mitogen-activated protein kinase 13 (GeneID 5603)
- MAPK12; mitogen-activated protein kinase 12 (GeneID 6300)

[Network maps]
- TLR signaling (nt06517)
- Shigella (nt06182)

[Pathways]
- Shigellosis (hsa05131)

[Diseases]
- Shigellosis (H00299)

[References]
- Li H et al. The phosphothreonine lyase activity of a bacterial type III effector family. Science 315:1000-3 (2007) doi:10.1126/science.1138960
- Arbibe L et al. An injected bacterial effector targets chromatin access for transcription factor NF-kappaB to alter transcription of host genes involved in immune responses. Nat Immunol 8:47-56 (2007) doi:10.1038/ni1423
- Shan L et al. Intercepting host MAPK signaling cascades by bacterial type III effectors. Cell Host Microbe 1:167-74 (2007) doi:10.1016/j.chom.2007.04.008
